Organism: Bos taurus
Type: enzyme
General function: Involved in nucleic acid binding

Associated metabolites
trans-Aconitic acid; Zinc

Protein: ZFP2 protein (gene ZFP2, UniProt A5D7K3, BMDBP01777)